Target: RPL13
Organism: Homo sapiens
Identifier: P26373
Protein name: Large ribosomal subunit protein eL13

Regulation collected from pathway and interaction resources:
MAP3K1 (Mitogen-activated protein kinase kinase kinase 1) acts on RPL13 [PhosphoPoint, SPIKE; PMID 14743216, 17145710]
MAP3K14 (Mitogen-activated protein kinase kinase kinase 14) acts on RPL13 [PhosphoPoint, SPIKE; PMID 14743216, 17145710]
TBK1 (Serine/threonine-protein kinase TBK1) acts on RPL13 [PhosphoPoint, SPIKE; PMID 14743216, 17145710]
Signalling regulators without a cited paper, each acts on RPL13: AKT1 [PhosphoSite]; CHEK1 [PhosphoSite, iPTMnet]
AR (Androgen receptor) regulates transcription of RPL13 [HTRIdb; PMID 20610535]
MYC (Myc proto-oncogene protein) induces transcription of RPL13 [ENCODE-proximal, HOCOMOCO, RegNetwork, TFactS, TRED, DoRothEA confidence A; PMID 11085504]
Small molecules without a cited paper, each acts on RPL13: 148124, 5426 [CancerDrugsDB]
Phosphorylation at Ser106 by AKT1 [PhosphoSite]
Phosphorylation at Thr170 by CHEK1 [PhosphoSite]
Binding partners, no direction known: IPO5 [HINT, HPRD; PMID 33961781, 35271311, 9114010]; NCK1 [DOMINO, SPIKE; PMID 17474147]; PIK3R1 [DOMINO, SPIKE; PMID 17474147]; PLCG1 [DOMINO, InnateDB, SPIKE; PMID 17474147]; SRC [DOMINO, SPIKE; PMID 17474147]

Intercellular roles and location: intracellular